WP1604 (SBML model, repository egonw/xenobiotic-metabolism)

Publication: PMID 16920476, PMID 18187562, PMID 18719619, PMID 8875123, PMID 15051713

The principal pathways for the metabolism of codeine occur in the liver, although some metabolism occurs in the intestine and brain. Approximately 50-70% of codeine is converted to codeine-6-glucuronide by UGT2B7. Codeine-6-glucuronide has a similar affinity to codeine for the mu-opioid receptor, coded for by the OPRM1 gene. Approximately 10-15% of codeine is N-demethylated to norcodeine by CYP3A4. Norcodeine also has a similar affinity to codeine for the mu-opioid receptor. Between 0-15% of codeine is O-demethylated to morphine, the most active metabolite, which has a 200 fold greater affinity for the mu-opioid receptor compared to codeine. This metabolic reaction is performed by CYP2D6.
Approximately 60% of morphine is glucuronidated to morphine-3-glucuronide (M3G) while 5-10% is glucuronidated to morphine-6-glucuronide (M6G). These reactions are principally catalyzed by UGT2B7 in the liver. UGT1A1 may have a minor role in the formation of M3G, and UGT1A1 and UGT1A8 are capable of catalyzing the formation of M6G in vitro and so contribute to this pathway, although UGT1A8 is minimally expressed in the liver and so is not depicted here. M6G has a higher affinity for OPRM1 than morphine and M3G and so the ratio of morphine to M6G is considered an important indicator of analgesic effect.
Transporters are also depicted in this pathway, as they influence the clearance of codeine, morphine, and their metabolites. Some of the evidence for the involvement of these transporters was derived from experiments done in mice and may or may not be translatable to human pharmacokinetics. The transporters present at the blood-brain barrier, not depicted in this pathway, as well as metabolic enzymes and transporters in the brain and GI tract, likely also play an important role in the pharmacokinetics of codeine and morphine.
A disease linked to this pathway is Gilbert syndrome (visualised in pink), which is characterized by impaired glucuronidation due to a polymorphism in the gene encoding UGT1A1. Metabolic Process
[ARROW:id157a3ce3] Curved connections are not supported. [CONVERSION:idad0b415a] Curved connections are not supported. [CONVERSION:idc8d059f6] Curved connections are not supported. [Label:c918d] Label cannot be part of reaction. Tranforming to Unknown [Label:a7025] Label cannot be part of reaction. Tranforming to Unknown

Compartments: Liver cell (size 1); default (size 1)

Species
- CYP2D7P1: symbol species_0; in Liver cell; initial 0; Ensembl ENSG00000205702
- Morphine-3-glucuronide [default]: symbol species_1; initial 0; HMDB HMDB0041936
- Codeine: symbol species_2; in Liver cell; initial 0; HMDB HMDB0004995
- SLCO1B1: symbol species_3; in default; initial 0; GeneID 10599
- ABCC2: symbol species_4; in default; initial 0; GeneID 1244
- UGT1A3: symbol species_5; in default; initial 0; Ensembl ENSG00000243135
- Norcodeine: symbol species_6; in Liver cell; initial 0; PubChem 9925873
- UGT1A6: symbol species_7; in default; initial 0; Ensembl ENSG00000167165
- Morphine: symbol species_8; in Liver cell; initial 0; HMDB HMDB0014440
- UGT1A1 [Liver cell]: symbol species_9; initial 0; GeneID 54658
- Morphine-3-glucuronide [Liver cell]: symbol species_10; initial 0; HMDB HMDB0041936. Iinactive metabolite, a.k.a. M3G
- ABCC3: symbol species_11; in default; initial 0; GeneID 8714
- b962e: symbol species_12; in Liver cell; initial 0
- CYP3A4 [default]: symbol species_13; initial 0; Ensembl ENSG00000160868. N-demethylation, major protein
- UGT2B7 [default]: symbol species_14; initial 0; GeneID 7364. major enzyme involved
- ABCB1: symbol species_15; in default; initial 0; GeneID 5243
- Morphine-6-glucuronide [Liver cell]: symbol species_16; initial 0; PubChem 5360621
- UGT1A1 [default]: symbol species_17; initial 0; GeneID 54658
- UGT2B7 [Liver cell]: symbol species_18; initial 0; GeneID 7364. major enzyme involved
- UGT1A10: symbol species_19; in default; initial 0; Ensembl ENSG00000242515
- CYP2C8: symbol species_20; in default; initial 0; Ensembl ENSG00000138115
- Morphine-6-glucuronide [default]: symbol species_21; initial 0; PubChem 5360621
- UGT1A9: symbol species_22; in default; initial 0; Ensembl ENSG00000241119
- UGT2B4: symbol species_23; in Liver cell; initial 0; Ensembl ENSG00000156096. conjugation
- Elimination via bile: symbol species_24; in default; initial 0
- CYP3A4 [Liver cell]: symbol species_25; initial 0; GeneID 1576. N-demethylation
- CYP2D6: symbol species_26; in Liver cell; initial 0; GeneID 1565. O-dealkylation
- UGT1A8: symbol species_27; in default; initial 0; Ensembl ENSG00000242366
- bd808: symbol species_28; in Liver cell; initial 0
- d7c1a: symbol species_29; in Liver cell; initial 0
- Gilbert 
syndrome: symbol species_30; in Liver cell; initial 0
- dbbd0: symbol species_31; in Liver cell; initial 0
- Normorphine: symbol species_32; in Liver cell; initial 0; HMDB HMDB0041959
- Codeine-6-glucuronide [default]: symbol species_33; initial 0; PubChem 5489029
- Codeine-6-glucuronide [Liver cell]: symbol species_34; initial 0; PubChem 5489029
- UGT2B7 [Liver cell]: symbol species_35; initial 0; GeneID 7364. Conjugation

Reactions
1. idc8d059f6 (biochemical reaction): Morphine => Normorphine
   catalyst: bd808
   PMID 16778732
2. ide74ddb3f (biochemical reaction): Codeine-6-glucuronide [default] => Elimination via bile
3. idcabfc5d (biochemical reaction): UGT1A1 [Liver cell] => Gilbert 
syndrome
   PMID 12895198
4. id917ac615 (biochemical reaction): Morphine-6-glucuronide [Liver cell] => Morphine-6-glucuronide [default]
   catalyst: dbbd0
5. id892fc659 (biochemical reaction): Codeine-6-glucuronide [Liver cell] => Codeine-6-glucuronide [default]
   catalyst: dbbd0
6. id35379b93 (biochemical reaction): Codeine => Morphine
   catalysts: CYP2D6, CYP2D7P1
   PMID 18781855, PMID 1867957, PMID 2049245, PMID 16778732
7. id9e976b05 (biochemical reaction): Morphine-6-glucuronide [default] => Elimination via bile
8. idad0b415a (biochemical reaction): Morphine => Morphine-6-glucuronide [Liver cell]
   catalyst: b962e
   PMID 18187562, PMID 8841154
9. id4e7cb6a3 (biochemical reaction): Morphine-3-glucuronide [Liver cell] => Morphine-3-glucuronide [default]
   catalyst: dbbd0
10. idc7d7facd (biochemical reaction): Morphine-3-glucuronide [default] => Elimination via bile
11. id157a3ce3 (biochemical reaction): Codeine => Norcodeine
   catalyst: CYP3A4 [Liver cell]
12. id6a688998 (biochemical reaction): Codeine => Codeine-6-glucuronide [Liver cell]
   catalysts: UGT2B4, UGT2B7 [Liver cell] (species_35)
   PMID 9010622
13. idaa161f3f (biochemical reaction): Morphine => Morphine-3-glucuronide [Liver cell]
   catalysts: d7c1a, UGT1A1 [Liver cell], UGT2B7 [Liver cell] (species_18)
   PMID 16778732, PMID 12185559